MNXR156510: Lipopolysaccharide with a short O-antigenconsisting of 15 repeat unitsgroup O:40 export

Reaction: Extracellular lipopolysaccharide group O:40 with a short O antigen polysaccharide [side 1] = Extracellular lipopolysaccharide group O:40 with a short O antigen polysaccharide [side 2]
Mass and charge balanced. Transport between compartments.
Compounds:
- Extracellular lipopolysaccharide group O:40 with a short O antigen polysaccharide (MNXM1092124; biggM:LPS40_ST)

The same reaction in each source database:
- BiGG EX_LPS40_ST_e (Lipopolysaccharide with a short O-antigenconsisting of 15 repeat unitsgroup O:40 export): Extracellular lipopolysaccharide group O:40 with a short O antigen polysaccharide [model boundary] = Extracellular lipopolysaccharide group O:40 with a short O antigen polysaccharide [extracellular]
- BiGG LPS40TST (Lipopolysaccharide with a short O-antigen consisting of 15 repeat units group O:40 lpt translocase via ATP binding cassette): Extracellular lipopolysaccharide group O:40 with a short O antigen polysaccharide [extracellular] = Extracellular lipopolysaccharide group O:40 with a short O antigen polysaccharide [periplasm]
